SIRPB1
Organism: Homo sapiens
Identifier: O00241
Protein name: Signal-regulatory protein beta-1

Regulation collected from pathway and interaction resources:
PTPRF (Receptor-type tyrosine-protein phosphatase F) acts on SIRPB1 [Cellinker, Wojtowicz2020; PMID 32822567]
Signalling regulators without a cited paper, each acts on SIRPB1: THPO [Fantom5, STRING, iTALK]
Binding partners, no direction known: SIRPB1 [HINT, HPRD, InnateDB; PMID 16081415, 18657508]; SIRPB1 [HINT, HPRD, InnateDB; PMID 16081415, 18657508]; TYROBP [BioGRID, HPRD, NetPath, SPIKE; PMID 10604985, 10940905, 15085135]

Intercellular roles and location: adhesion, cell adhesion, cell surface, extracellular, intracellular, plasma membrane, plasma membrane transmembrane, receptor, transmembrane, transmembrane predicted
NetPath pathways: Receptor activator of nuclear factor kappa-B ligand (RANKL)